MNXR110635: cis-1,2-dihydronaphthalene-1,2-diol:NAD+ 1,2-oxidoreductase

Reaction: NADH + H(+) + 8-methylnaphthalene-1,2-diol = cis-1,2-Dihydroxy-1,2-dihydro-8-methylnaphthalene + NAD(+)
Mass and charge balanced.
Compounds:
- NADH (MNXM10; chebi:57945), C21H27N7O14P2, charge -2, SMILES NC(=O)C1=CN([C@@H]2O[C@H](COP(=O)([O-])OP(=O)([O-])OC[C@H]3O[C@@H](N4C=NC5=C4N=CN=C5N)[C@H](O)[C@@H]3O)[C@@H](O)[C@H]2O)C=CC1
- H(+) (MNXM1; mnx:PROTON), H, charge 1, SMILES [H+]
- 8-methylnaphthalene-1,2-diol (MNXM6977; chebi:38136), C11H10O2, charge 0, SMILES CC1=CC=CC2=C1C(O)=C(O)C=C2
- cis-1,2-Dihydroxy-1,2-dihydro-8-methylnaphthalene (MNXM7181; keggC:C14083), C11H12O2, charge 0, SMILES CC1=CC=CC2=C1[C@@H](O)[C@@H](O)C=C2
- NAD(+) (MNXM8; chebi:57540), C21H26N7O14P2, charge -1, SMILES NC(=O)C1=CC=C[N+]([C@@H]2O[C@H](COP(=O)([O-])OP(=O)([O-])OC[C@H]3O[C@@H](N4C=NC5=C4N=CN=C5N)[C@H](O)[C@@H]3O)[C@@H](O)[C@H]2O)=C1
EC numbers: 1.3.1.29 (cis-1,2-dihydro-1,2-dihydroxynaphthalene dehydrogenase)

The same reaction in each source database:
- KEGG R06910 (cis-1,2-dihydronaphthalene-1,2-diol:NAD+ 1,2-oxidoreductase): cis-1,2-Dihydroxy-1,2-dihydro-8-methylnaphthalene + NAD+ <=> 1,2-Dihydroxy-8-methylnaphthalene + NADH + H+
- ModelSEED rxn04719 (cis-1,2-dihydronaphthalene-1,2-diol:NAD+ 1,2-oxidoreductase; R06910): NAD + cis-1,2-Dihydroxy-1,2-dihydro-8-methylnaphthalene = NADH + H+ + 1,2-Dihydroxy-8-methylnaphthalene
